GDP-L-fucose biosynthesis via de novo pathway in Yersinia enterocolitica serotype O:8 / biotype 1B (strain NCTC 13174 / 8081)

Class: Nucleotide-sugar biosynthesis

Sub-pathway: GDP-L-fucose from GDP-alpha-D-mannose
Step 1 of 2: GDP-mannose 4,6-dehydratase, gene gmd (YE3075), UniProt Q56872, EC 4.2.1.47
  GDP-alpha-D-mannose = GDP-4-dehydro-alpha-D-rhamnose + H2O [RHEA:23820]
  Cofactors: NADP(+)
  Evidence for the pathway: experimental (PMID:8932701)
